Glycan: (Gal)1 (Glc)1 (GlcNAc)1 (LFuc)1 (P)1 (S)1
KEGG glycan G06370

[Properties]
- Mass: 851.7
- Composition: (Gal)1 (Glc)1 (GlcNAc)1 (LFuc)1 (P)1 (S)1
